Relations of Homo sapiens SSU72P1 in Comparative Toxicogenomics Database, through Pathway Commons

SSU72P1 is affected by butanal [PMID 26079696].